Organism: Pseudomonas mendocina ymp
Source: RegPrecise 3
Regulator type: RNA regulatory element
Size: 7 genes in 3 operons
Method: comparative genomics reconstruction; positions are relative to the first gene's start codon

Regulated operons:
Operon uctB1
  Element: AGAAATGGCCGACTA... at -172 (score 76.2)
  uctB1 (Pmen_1366): Urea carboxylase-related ABC transporter, periplasmic substrate-binding protein
Operon uctP-uctA
  Element: GCCAATAGCCGGCTA... at -287 (score 90.3)
  uctP (Pmen_1365): Urea carboxylase-related ABC transporter, permease protein
  uctA (Pmen_1364): Urea carboxylase-related ABC transporter, ATPase protein
Operon uctB1-amt1-amt2-ucaA
  Element: CGAAATGGATGACTA... at -168 (score 95.4)
  uctB1 (Pmen_1361): Urea carboxylase-related ABC transporter, periplasmic substrate-binding protein
  amt1 (Pmen_1360): Urea carboxylase-related aminomethyltransferase (EC 2.1.2.10)
  amt2 (Pmen_1359): Urea carboxylase-related aminomethyltransferase (EC 2.1.2.10)
  ucaA (Pmen_1358): Urea carboxylase (EC 6.3.4.6) # [Carbamoyl-phosphate synthase large chain (EC 6.3.5.5), ATP binding domain/Biotin carboxylase (EC 6.3.4.14)/Allophanate hydrolase 2 subunit 2 (EC 3.5.1.54)/Allophanate hydrolase 2 subunit 1 (EC 3.5.1.54)/Biotin carboxyl ...

Regulon: ykkC-yxkD regulon
Biological process: Multidrug resistance
Regulator family: RF00442
Regulog: ykkC-yxkD - Pseudomonadaceae
